OptFlux repository model iCyp752: Sphingolipid metabolism
Organism: an organism that the file does not name
2 reactions and 1 gene.
The model file names no subsystems; reactions are grouped by the subsystem or pathway that their identifiers have in BiGG, VMH, KEGG or MetaCyc, so a group may be only a fragment of its pathway.

1. beta-D-Galactosyl-1,4-beta-D-glucosylceramide galactohydrolase, EC 3.2.1.23
   H2O + LacCer => beta D-Galactose + Glucocerebroside  (cytosol)
   Genes: PCC8801_2391

2. beta-D-Galactosyl-1,4-beta-D-glucosylceramide galactohydrolase, EC 3.2.1.23
   H2O + LacCer => Galactose + Glucocerebroside  (cytosol)
   Genes: PCC8801_2391